SBML model, repository matthiaskoenig/sbmlutils: RECON1 (UPDATE) (part 3 of 3)

E.coli core DFBA model
Model version: 1
UPDATE submodel
Submodel for dynamically updating the metabolite count. This updates the ode model based on the FBA fluxes.
Description
This is a metabolism model of Homo sapiens in SBML format.
The content of this model has been carefully created in a manual research effort. This file has been exported from the software COBRApy and further processed with the JSBML-based ModelPolisher application.
Copyright © 2016 The Regents of the University of California.
Redistribution and use of any part of this model from BiGG Models knowledge-base, with or without modification, are permitted provided that the following conditions are met:
Redistributions of this SBML file must retain the above copyright notice, this list of conditions and the following disclaimer.
Redistributions in a different form must reproduce the above copyright notice, this list of conditions and the following disclaimer in the documentation and/or other materials provided with the distribution.
For specific licensing terms about this particular model and regulations of commercial use, see this model in BiGG Models knowledge-base.
References When using content from BiGG Models knowledge-base in your research works, please cite
King ZA, Lu JS, Dräger A, Miller PC, Federowicz S, Lerman JA, Ebrahim A, Palsson BO, and Lewis NE. (2015). BiGG Models: A platform for integrating, standardizing, and sharing genome-scale models. Nucl Acids Res. doi:10.1093/nar/gkv1049

329. update_retnglc_e: Retinoyl glucuronide => (nothing)
   rate = -pEX_retnglc_e
330. update_retpalm_e: All-trans-Retinyl palmitate => (nothing)
   rate = -pEX_retpalm_e
331. update_rib__D_e: D-Ribose => (nothing)
   rate = -pEX_rib__D_e
332. update_ribflv_e: Riboflavin C17H20N4O6 => (nothing)
   rate = -pEX_ribflv_e
333. update_s2l2fn2m2masn_e: PA6 => (nothing)
   rate = -pEX_s2l2fn2m2masn_e
334. update_s2l2n2m2masn_e: De-Fuc form of PA6 => (nothing)
   rate = -pEX_s2l2n2m2masn_e
335. update_sarcs_e: Sarcosine C3H7NO2 => (nothing)
   rate = -pEX_sarcs_e
336. update_sel_e: Selenate => (nothing)
   rate = -pEX_sel_e
337. update_ser__D_e: D-Serine => (nothing)
   rate = -pEX_ser__D_e
338. update_ser__L_e: L-Serine => (nothing)
   rate = -pEX_ser__L_e
339. update_sl__L_e: Sl  L c => (nothing)
   rate = -pEX_sl__L_e
340. update_so4_e: Sulfate => (nothing)
   rate = -pEX_so4_e
341. update_spc_hs_e: Sphingosylphosphorylcholine (homo sapiens) => (nothing)
   rate = -pEX_spc_hs_e
342. update_sph1p_e: Sphinganine 1 phosphate C18H39NO5P => (nothing)
   rate = -pEX_sph1p_e
343. update_sphs1p_e: Sphingosine 1-phosphate => (nothing)
   rate = -pEX_sphs1p_e
344. update_srtn_e: Serotonin => (nothing)
   rate = -pEX_srtn_e
345. update_strch1_e: Starch, structure 1 (1,6-{7[1,4-Glc], 4[1,4-Glc]}) => (nothing)
   rate = -pEX_strch1_e
346. update_strch2_e: Starch, structure 2 (1,6-{2[1,4-Glc], [1,4-Glc]}) => (nothing)
   rate = -pEX_strch2_e
347. update_strdnc_e: Stearidonic acid C18:4, n-3 => (nothing)
   rate = -pEX_strdnc_e
348. update_succ_e: Succinate => (nothing)
   rate = -pEX_succ_e
349. update_sucr_e: Sucrose C12H22O11 => (nothing)
   rate = -pEX_sucr_e
350. update_tag_hs_e: Triacylglycerol (homo sapiens) => (nothing)
   rate = -pEX_tag_hs_e
351. update_tag__D_e: D-Tagatose => (nothing)
   rate = -pEX_tag__D_e
352. update_taur_e: Taurine C2H7NO3S => (nothing)
   rate = -pEX_taur_e
353. update_taxol_e: Paclitaxel => (nothing)
   rate = -pEX_taxol_e
354. update_tchola_e: Taurocholic acid C26H45NO7S => (nothing)
   rate = -pEX_tchola_e
355. update_tcynt_e: Thiocyanate => (nothing)
   rate = -pEX_tcynt_e
356. update_tdchola_e: Taurochenodeoxycholate => (nothing)
   rate = -pEX_tdchola_e
357. update_tethex3_e: Tetracosahexaenoic acid, n-3 => (nothing)
   rate = -pEX_tethex3_e
358. update_tetpent3_e: Tetracosapentaenoic acid, n-3 => (nothing)
   rate = -pEX_tetpent3_e
359. update_tetpent6_e: Tetracosapentaenoic acid, n-6 => (nothing)
   rate = -pEX_tetpent6_e
360. update_tettet6_e: Tetracosatetraenoic acid n-6 => (nothing)
   rate = -pEX_tettet6_e
361. update_thf_e: 5,6,7,8-Tetrahydrofolate => (nothing)
   rate = -pEX_thf_e
362. update_thm_e: Thiamin => (nothing)
   rate = -pEX_thm_e
363. update_thmmp_e: Thiamin monophosphate => (nothing)
   rate = -pEX_thmmp_e
364. update_thmtp_e: Thiamin triphosphate C12H16N4O10P3S => (nothing)
   rate = -pEX_thmtp_e
365. update_thr__L_e: L-Threonine => (nothing)
   rate = -pEX_thr__L_e
366. update_thym_e: Thymine C5H6N2O2 => (nothing)
   rate = -pEX_thym_e
367. update_thymd_e: Thymidine C10H14N2O5 => (nothing)
   rate = -pEX_thymd_e
368. update_thyox__L_e: L-Thyroxine => (nothing)
   rate = -pEX_thyox__L_e
369. update_tmndnc_e: Timnodonic acid C20:5, n-3 => (nothing)
   rate = -pEX_tmndnc_e
370. update_tolbutamide_e: Tolbutamide c => (nothing)
   rate = -pEX_tolbutamide_e
371. update_tre_e: Trehalose => (nothing)
   rate = -pEX_tre_e
372. update_triodthy_e: Triiodothyronine => (nothing)
   rate = -pEX_triodthy_e
373. update_triodthysuf_e: Triiodothyronine sulfate => (nothing)
   rate = -pEX_triodthysuf_e
374. update_trp__L_e: L-Tryptophan => (nothing)
   rate = -pEX_trp__L_e
375. update_tststeroneglc_e: Testosterone 3-glucosiduronic acid => (nothing)
   rate = -pEX_tststeroneglc_e
376. update_tststerones_e: Tststerones c => (nothing)
   rate = -pEX_tststerones_e
377. update_tsul_e: Thiosulfate => (nothing)
   rate = -pEX_tsul_e
378. update_ttdca_e: Tetradecanoate (n-C14:0) => (nothing)
   rate = -pEX_ttdca_e
379. update_txa2_e: Thromboxane A2 => (nothing)
   rate = -pEX_txa2_e
380. update_tymsf_e: Tyramine O-sulfate => (nothing)
   rate = -pEX_tymsf_e
381. update_tyr__L_e: L-Tyrosine => (nothing)
   rate = -pEX_tyr__L_e
382. update_udp_e: UDP C9H11N2O12P2 => (nothing)
   rate = -pEX_udp_e
383. update_ump_e: UMP C9H11N2O9P => (nothing)
   rate = -pEX_ump_e
384. update_ura_e: Uracil => (nothing)
   rate = -pEX_ura_e
385. update_urate_e: Urate C5H4N4O3 => (nothing)
   rate = -pEX_urate_e
386. update_urea_e: Urea CH4N2O => (nothing)
   rate = -pEX_urea_e
387. update_uri_e: Uridine => (nothing)
   rate = -pEX_uri_e
388. update_utp_e: UTP C9H11N2O15P3 => (nothing)
   rate = -pEX_utp_e
389. update_vacc_e: Vaccenic acid => (nothing)
   rate = -pEX_vacc_e
390. update_val__L_e: L-Valine => (nothing)
   rate = -pEX_val__L_e
391. update_vitd2_e: Vitamin D2; ergocalciferol => (nothing)
   rate = -pEX_vitd2_e
392. update_vitd3_e: Calciol; (+)-Vitamin D3 => (nothing)
   rate = -pEX_vitd3_e
393. update_whddca_e: Omega hydroxy dodecanoate (n-C12:0) => (nothing)
   rate = -pEX_whddca_e
394. update_whhdca_e: Omega hydroxy hexadecanoate (n-C16:0) => (nothing)
   rate = -pEX_whhdca_e
395. update_whtststerone_e: W hydroxy testosterone; 19-Hydroxytestosterone => (nothing)
   rate = -pEX_whtststerone_e
396. update_whttdca_e: Omega hydroxy tetradecanoate (n-C14:0) => (nothing)
   rate = -pEX_whttdca_e
397. update_xolest2_hs_e: Cholesterol ester (from FULLR2) => (nothing)
   rate = -pEX_xolest2_hs_e
398. update_xolest_hs_e: Cholesterol ester => (nothing)
   rate = -pEX_xolest_hs_e
399. update_xoltri24_e: 7-alpha,24(S)-Dihydroxycholesterol => (nothing)
   rate = -pEX_xoltri24_e
400. update_xoltri25_e: 7-alpha,25-Dihydroxycholesterol => (nothing)
   rate = -pEX_xoltri25_e
401. update_xoltri27_e: 7-alpha,27-Dihydroxycholesterol => (nothing)
   rate = -pEX_xoltri27_e
402. update_xyl__D_e: D-Xylose => (nothing)
   rate = -pEX_xyl__D_e
403. update_xylt_e: Xylitol C5H12O5 => (nothing)
   rate = -pEX_xylt_e
404. update_gtocophe_e: Gamma-Tocopherol => (nothing)
   rate = -pEX_gtocophe_e

Parameters
pEX_M_10fthf5glu_e = 1 10^-3 mole 3600*second^-1; pEX_M_10fthf6glu_e = 1 10^-3 mole 3600*second^-1; pEX_M_10fthf7glu_e = 1 10^-3 mole 3600*second^-1; pEX_M_10fthf_e = 1 10^-3 mole 3600*second^-1; pEX_M_11_cis_retfa_e = 1 10^-3 mole 3600*second^-1; pEX_M_13_cis_retnglc_e = 1 10^-3 mole 3600*second^-1; pEX_M_1glyc_hs_e = 1 10^-3 mole 3600*second^-1; pEX_M_1mncam_e = 1 10^-3 mole 3600*second^-1; pEX_M_2425dhvitd2_e = 1 10^-3 mole 3600*second^-1; pEX_M_2425dhvitd3_e = 1 10^-3 mole 3600*second^-1; pEX_M_24nph_e = 1 10^-3 mole 3600*second^-1; pEX_M_25hvitd2_e = 1 10^-3 mole 3600*second^-1
pEX_M_25hvitd3_e = 1 10^-3 mole 3600*second^-1; pEX_M_2hb_e = 1 10^-3 mole 3600*second^-1; pEX_M_2mcit_e = 1 10^-3 mole 3600*second^-1; pEX_M_34dhoxpeg_e = 1 10^-3 mole 3600*second^-1; pEX_M_34dhphe_e = 1 10^-3 mole 3600*second^-1; pEX_M_35cgmp_e = 1 10^-3 mole 3600*second^-1; pEX_M_3aib__D_e = 1 10^-3 mole 3600*second^-1; pEX_M_3aib_e = 1 10^-3 mole 3600*second^-1; pEX_M_3mlda_e = 1 10^-3 mole 3600*second^-1; pEX_M_4abut_e = 1 10^-3 mole 3600*second^-1; pEX_M_4hdebrisoquine_e = 1 10^-3 mole 3600*second^-1; pEX_M_4hphac_e = 1 10^-3 mole 3600*second^-1
pEX_M_4mtolbutamide_e = 1 10^-3 mole 3600*second^-1; pEX_M_4nph_e = 1 10^-3 mole 3600*second^-1; pEX_M_4nphsf_e = 1 10^-3 mole 3600*second^-1; pEX_M_4pyrdx_e = 1 10^-3 mole 3600*second^-1; pEX_M_5adtststerone_e = 1 10^-3 mole 3600*second^-1; pEX_M_5adtststeroneglc_e = 1 10^-3 mole 3600*second^-1; pEX_M_5adtststerones_e = 1 10^-3 mole 3600*second^-1; pEX_M_5dhf_e = 1 10^-3 mole 3600*second^-1; pEX_M_5fthf_e = 1 10^-3 mole 3600*second^-1; pEX_M_5homeprazole_e = 1 10^-3 mole 3600*second^-1; pEX_M_5htrp_e = 1 10^-3 mole 3600*second^-1; pEX_M_5mthf_e = 1 10^-3 mole 3600*second^-1
pEX_M_5thf_e = 1 10^-3 mole 3600*second^-1; pEX_M_6dhf_e = 1 10^-3 mole 3600*second^-1; pEX_M_6htststerone_e = 1 10^-3 mole 3600*second^-1; pEX_M_6thf_e = 1 10^-3 mole 3600*second^-1; pEX_M_7dhf_e = 1 10^-3 mole 3600*second^-1; pEX_M_7thf_e = 1 10^-3 mole 3600*second^-1; pEX_M_9_cis_retfa_e = 1 10^-3 mole 3600*second^-1; pEX_clpnd_e = 1 10^-3 mole 3600*second^-1; pEX_cysi__L_e = 1 10^-3 mole 3600*second^-1; pEX_Rtotal2_e = 1 10^-3 mole 3600*second^-1; pEX_Rtotal3_e = 1 10^-3 mole 3600*second^-1; pEX_Rtotal_e = 1 10^-3 mole 3600*second^-1
pEX_Tyr_ggn_e = 1 10^-3 mole 3600*second^-1; pEX_abt_e = 1 10^-3 mole 3600*second^-1; pEX_ac_e = 1 10^-3 mole 3600*second^-1; pEX_acac_e = 1 10^-3 mole 3600*second^-1; pEX_acald_e = 1 10^-3 mole 3600*second^-1; pEX_acetone_e = 1 10^-3 mole 3600*second^-1; pEX_acgalfucgalacgalfuc12gal14acglcgalgluside_hs_e = 1 10^-3 mole 3600*second^-1; pEX_acgalfucgalacgalfucgalacglcgal14acglcgalgluside_hs_e = 1 10^-3 mole 3600*second^-1; pEX_acgam_e = 1 10^-3 mole 3600*second^-1; pEX_ach_e = 1 10^-3 mole 3600*second^-1; pEX_acn13acngalgbside_hs_e = 1 10^-3 mole 3600*second^-1; pEX_acn23acngalgbside_hs_e = 1 10^-3 mole 3600*second^-1
pEX_acnacngal14acglcgalgluside_hs_e = 1 10^-3 mole 3600*second^-1; pEX_acnacngalgbside_hs_e = 1 10^-3 mole 3600*second^-1; pEX_acngalacglcgal14acglcgalgluside_hs_e = 1 10^-3 mole 3600*second^-1; pEX_ade_e = 1 10^-3 mole 3600*second^-1; pEX_adn_e = 1 10^-3 mole 3600*second^-1; pEX_adp_e = 1 10^-3 mole 3600*second^-1; pEX_adprbp_e = 1 10^-3 mole 3600*second^-1; pEX_adprib_e = 1 10^-3 mole 3600*second^-1; pEX_adrn_e = 1 10^-3 mole 3600*second^-1; pEX_adrnl_e = 1 10^-3 mole 3600*second^-1; pEX_aflatoxin_e = 1 10^-3 mole 3600*second^-1; pEX_ahandrostanglc_e = 1 10^-3 mole 3600*second^-1
pEX_ak2lgchol_hs_e = 1 10^-3 mole 3600*second^-1; pEX_akg_e = 1 10^-3 mole 3600*second^-1; pEX_ala_B_e = 1 10^-3 mole 3600*second^-1; pEX_ala__D_e = 1 10^-3 mole 3600*second^-1; pEX_ala__L_e = 1 10^-3 mole 3600*second^-1; pEX_aldstrn_e = 1 10^-3 mole 3600*second^-1; pEX_amp_e = 1 10^-3 mole 3600*second^-1; pEX_andrstrn_e = 1 10^-3 mole 3600*second^-1; pEX_andrstrnglc_e = 1 10^-3 mole 3600*second^-1; pEX_antipyrene_e = 1 10^-3 mole 3600*second^-1; pEX_apnnox_e = 1 10^-3 mole 3600*second^-1; pEX_appnn_e = 1 10^-3 mole 3600*second^-1
pEX_aprgstrn_e = 1 10^-3 mole 3600*second^-1; pEX_aqcobal_e = 1 10^-3 mole 3600*second^-1; pEX_arab__L_e = 1 10^-3 mole 3600*second^-1; pEX_arach_e = 1 10^-3 mole 3600*second^-1; pEX_arachd_e = 1 10^-3 mole 3600*second^-1; pEX_arg__L_e = 1 10^-3 mole 3600*second^-1; pEX_ascb__L_e = 1 10^-3 mole 3600*second^-1; pEX_asn__L_e = 1 10^-3 mole 3600*second^-1; pEX_asp__D_e = 1 10^-3 mole 3600*second^-1; pEX_asp__L_e = 1 10^-3 mole 3600*second^-1; pEX_atp_e = 1 10^-3 mole 3600*second^-1; pEX_avite1_e = 1 10^-3 mole 3600*second^-1
pEX_avite2_e = 1 10^-3 mole 3600*second^-1; pEX_bhb_e = 1 10^-3 mole 3600*second^-1; pEX_bildglcur_e = 1 10^-3 mole 3600*second^-1; pEX_bilglcur_e = 1 10^-3 mole 3600*second^-1; pEX_bilirub_e = 1 10^-3 mole 3600*second^-1; pEX_biocyt_e = 1 10^-3 mole 3600*second^-1; pEX_btn_e = 1 10^-3 mole 3600*second^-1; pEX_but_e = 1 10^-3 mole 3600*second^-1; pEX_bvite_e = 1 10^-3 mole 3600*second^-1; pEX_bz_e = 1 10^-3 mole 3600*second^-1; pEX_ca2_e = 1 10^-3 mole 3600*second^-1; pEX_camp_e = 1 10^-3 mole 3600*second^-1
pEX_caro_e = 1 10^-3 mole 3600*second^-1; pEX_carveol_e = 1 10^-3 mole 3600*second^-1; pEX_cca_d3_e = 1 10^-3 mole 3600*second^-1; pEX_cgly_e = 1 10^-3 mole 3600*second^-1; pEX_chol_e = 1 10^-3 mole 3600*second^-1; pEX_cholate_e = 1 10^-3 mole 3600*second^-1; pEX_chsterol_e = 1 10^-3 mole 3600*second^-1; pEX_chtn_e = 1 10^-3 mole 3600*second^-1; pEX_cit_e = 1 10^-3 mole 3600*second^-1; pEX_cl_e = 1 10^-3 mole 3600*second^-1; pEX_cmp_e = 1 10^-3 mole 3600*second^-1; pEX_co2_e = 1 10^-3 mole 3600*second^-1
pEX_co_e = 1 10^-3 mole 3600*second^-1; pEX_coumarin_e = 1 10^-3 mole 3600*second^-1; pEX_creat_e = 1 10^-3 mole 3600*second^-1; pEX_crmp_hs_e = 1 10^-3 mole 3600*second^-1; pEX_crn_e = 1 10^-3 mole 3600*second^-1; pEX_crvnc_e = 1 10^-3 mole 3600*second^-1; pEX_csn_e = 1 10^-3 mole 3600*second^-1; pEX_cspg_a_e = 1 10^-3 mole 3600*second^-1; pEX_cspg_b_e = 1 10^-3 mole 3600*second^-1; pEX_cspg_c_e = 1 10^-3 mole 3600*second^-1; pEX_cspg_d_e = 1 10^-3 mole 3600*second^-1; pEX_cspg_e_e = 1 10^-3 mole 3600*second^-1
pEX_cyan_e = 1 10^-3 mole 3600*second^-1; pEX_cys__L_e = 1 10^-3 mole 3600*second^-1; pEX_cytd_e = 1 10^-3 mole 3600*second^-1; pEX_dad_2_e = 1 10^-3 mole 3600*second^-1; pEX_dad_5_e = 1 10^-3 mole 3600*second^-1; pEX_dag_hs_e = 1 10^-3 mole 3600*second^-1; pEX_dcsptn1_e = 1 10^-3 mole 3600*second^-1; pEX_dcyt_e = 1 10^-3 mole 3600*second^-1; pEX_debrisoquine_e = 1 10^-3 mole 3600*second^-1; pEX_dgchol_e = 1 10^-3 mole 3600*second^-1; pEX_dgsn_e = 1 10^-3 mole 3600*second^-1; pEX_dhdascb_e = 1 10^-3 mole 3600*second^-1
pEX_dheas_e = 1 10^-3 mole 3600*second^-1; pEX_dhf_e = 1 10^-3 mole 3600*second^-1; pEX_digalsgalside_hs_e = 1 10^-3 mole 3600*second^-1; pEX_din_e = 1 10^-3 mole 3600*second^-1; pEX_dlnlcg_e = 1 10^-3 mole 3600*second^-1; pEX_dmantipyrine_e = 1 10^-3 mole 3600*second^-1; pEX_dmhptcrn_e = 1 10^-3 mole 3600*second^-1; pEX_dopa_e = 1 10^-3 mole 3600*second^-1; pEX_dopasf_e = 1 10^-3 mole 3600*second^-1; pEX_drib_e = 1 10^-3 mole 3600*second^-1; pEX_duri_e = 1 10^-3 mole 3600*second^-1; pEX_eaflatoxin_e = 1 10^-3 mole 3600*second^-1
pEX_ebastine_e = 1 10^-3 mole 3600*second^-1; pEX_ebastineoh_e = 1 10^-3 mole 3600*second^-1; pEX_eicostet_e = 1 10^-3 mole 3600*second^-1; pEX_elaid_e = 1 10^-3 mole 3600*second^-1; pEX_estradiolglc_e = 1 10^-3 mole 3600*second^-1; pEX_estriolglc_e = 1 10^-3 mole 3600*second^-1; pEX_estroneglc_e = 1 10^-3 mole 3600*second^-1; pEX_estrones_e = 1 10^-3 mole 3600*second^-1; pEX_etoh_e = 1 10^-3 mole 3600*second^-1; pEX_fe2_e = 1 10^-3 mole 3600*second^-1; pEX_fe3_e = 1 10^-3 mole 3600*second^-1; pEX_fol_e = 1 10^-3 mole 3600*second^-1
pEX_for_e = 1 10^-3 mole 3600*second^-1; pEX_fru_e = 1 10^-3 mole 3600*second^-1; pEX_fuc13galacglcgal14acglcgalgluside_hs_e = 1 10^-3 mole 3600*second^-1; pEX_fuc14galacglcgalgluside_hs_e = 1 10^-3 mole 3600*second^-1; pEX_fuc__L_e = 1 10^-3 mole 3600*second^-1; pEX_fucacgalfucgalacglcgalgluside_hs_e = 1 10^-3 mole 3600*second^-1; pEX_fucacngal14acglcgalgluside_hs_e = 1 10^-3 mole 3600*second^-1; pEX_fucacngalacglcgalgluside_hs_e = 1 10^-3 mole 3600*second^-1; pEX_fucfuc12gal14acglcgalgluside_hs_e = 1 10^-3 mole 3600*second^-1; pEX_fucfuc132galacglcgal14acglcgalgluside_hs_e = 1 10^-3 mole 3600*second^-1; pEX_fucfucfucgalacglc13galacglcgal14acglcgalgluside_hs_e = 1 10^-3 mole 3600*second^-1; pEX_fucfucfucgalacglcgal14acglcgalgluside_hs_e = 1 10^-3 mole 3600*second^-1
pEX_fucfucgalacglcgalgluside_hs_e = 1 10^-3 mole 3600*second^-1; pEX_fucgal14acglcgalgluside_hs_e = 1 10^-3 mole 3600*second^-1; pEX_fucgalfucgalacglcgalgluside_hs_e = 1 10^-3 mole 3600*second^-1; pEX_fucgalgbside_hs_e = 1 10^-3 mole 3600*second^-1; pEX_gal_e = 1 10^-3 mole 3600*second^-1; pEX_galacglcgalgbside_hs_e = 1 10^-3 mole 3600*second^-1; pEX_galfuc12gal14acglcgalgluside_hs_e = 1 10^-3 mole 3600*second^-1; pEX_galfucgalacglcgal14acglcgalgluside_hs_e = 1 10^-3 mole 3600*second^-1; pEX_galgalfucfucgalacglcgalacglcgal14acglcgalgluside_hs_e = 1 10^-3 mole 3600*second^-1; pEX_galgalgalthcrm_hs_e = 1 10^-3 mole 3600*second^-1; pEX_gam_e = 1 10^-3 mole 3600*second^-1; pEX_gbside_hs_e = 1 10^-3 mole 3600*second^-1
pEX_gchola_e = 1 10^-3 mole 3600*second^-1; pEX_gd1b2_hs_e = 1 10^-3 mole 3600*second^-1; pEX_gd1c_hs_e = 1 10^-3 mole 3600*second^-1; pEX_gdchola_e = 1 10^-3 mole 3600*second^-1; pEX_gdp_e = 1 10^-3 mole 3600*second^-1; pEX_glc__D_e = 1 10^-3 mole 3600*second^-1; pEX_gln__L_e = 1 10^-3 mole 3600*second^-1; pEX_glu__L_e = 1 10^-3 mole 3600*second^-1; pEX_gluala_e = 1 10^-3 mole 3600*second^-1; pEX_gly_e = 1 10^-3 mole 3600*second^-1; pEX_glyb_e = 1 10^-3 mole 3600*second^-1; pEX_glyc_e = 1 10^-3 mole 3600*second^-1
pEX_glyc__S_e = 1 10^-3 mole 3600*second^-1; pEX_glygn2_e = 1 10^-3 mole 3600*second^-1; pEX_glygn4_e = 1 10^-3 mole 3600*second^-1; pEX_glygn5_e = 1 10^-3 mole 3600*second^-1; pEX_gmp_e = 1 10^-3 mole 3600*second^-1; pEX_gp1c_hs_e = 1 10^-3 mole 3600*second^-1; pEX_gp1calpha_hs_e = 1 10^-3 mole 3600*second^-1; pEX_gq1b_hs_e = 1 10^-3 mole 3600*second^-1; pEX_gq1balpha_hs_e = 1 10^-3 mole 3600*second^-1; pEX_gsn_e = 1 10^-3 mole 3600*second^-1; pEX_gt1a_hs_e = 1 10^-3 mole 3600*second^-1; pEX_gthox_e = 1 10^-3 mole 3600*second^-1
pEX_gthrd_e = 1 10^-3 mole 3600*second^-1; pEX_gtp_e = 1 10^-3 mole 3600*second^-1; pEX_gua_e = 1 10^-3 mole 3600*second^-1; pEX_h2o2_e = 1 10^-3 mole 3600*second^-1; pEX_h2o_e = 1 10^-3 mole 3600*second^-1; pEX_h_e = 1 10^-3 mole 3600*second^-1; pEX_ha_e = 1 10^-3 mole 3600*second^-1; pEX_ha_pre1_e = 1 10^-3 mole 3600*second^-1; pEX_hco3_e = 1 10^-3 mole 3600*second^-1; pEX_hcoumarin_e = 1 10^-3 mole 3600*second^-1; pEX_hdca_e = 1 10^-3 mole 3600*second^-1; pEX_hdcea_e = 1 10^-3 mole 3600*second^-1
pEX_hestratriol_e = 1 10^-3 mole 3600*second^-1; pEX_hexc_e = 1 10^-3 mole 3600*second^-1; pEX_his__L_e = 1 10^-3 mole 3600*second^-1; pEX_hista_e = 1 10^-3 mole 3600*second^-1; pEX_hom__L_e = 1 10^-3 mole 3600*second^-1; pEX_hpdca_e = 1 10^-3 mole 3600*second^-1; pEX_hspg_e = 1 10^-3 mole 3600*second^-1; pEX_htaxol_e = 1 10^-3 mole 3600*second^-1; pEX_hxan_e = 1 10^-3 mole 3600*second^-1; pEX_i_e = 1 10^-3 mole 3600*second^-1; pEX_idp_e = 1 10^-3 mole 3600*second^-1; pEX_ile__L_e = 1 10^-3 mole 3600*second^-1
pEX_imp_e = 1 10^-3 mole 3600*second^-1; pEX_inost_e = 1 10^-3 mole 3600*second^-1; pEX_ins_e = 1 10^-3 mole 3600*second^-1; pEX_k_e = 1 10^-3 mole 3600*second^-1; pEX_ksi_e = 1 10^-3 mole 3600*second^-1; pEX_ksi_deg1_e = 1 10^-3 mole 3600*second^-1; pEX_ksii_core2_e = 1 10^-3 mole 3600*second^-1; pEX_ksii_core4_e = 1 10^-3 mole 3600*second^-1; pEX_lac__D_e = 1 10^-3 mole 3600*second^-1; pEX_lac__L_e = 1 10^-3 mole 3600*second^-1; pEX_lcts_e = 1 10^-3 mole 3600*second^-1; pEX_leu__L_e = 1 10^-3 mole 3600*second^-1
pEX_leuktrC4_e = 1 10^-3 mole 3600*second^-1; pEX_lgnc_e = 1 10^-3 mole 3600*second^-1; pEX_limnen_e = 1 10^-3 mole 3600*second^-1; pEX_lipoate_e = 1 10^-3 mole 3600*second^-1; pEX_lneldc_e = 1 10^-3 mole 3600*second^-1; pEX_lnlc_e = 1 10^-3 mole 3600*second^-1; pEX_lnlnca_e = 1 10^-3 mole 3600*second^-1; pEX_lnlncg_e = 1 10^-3 mole 3600*second^-1; pEX_lpchol_hs_e = 1 10^-3 mole 3600*second^-1; pEX_lys__L_e = 1 10^-3 mole 3600*second^-1; pEX_mag_hs_e = 1 10^-3 mole 3600*second^-1; pEX_malt_e = 1 10^-3 mole 3600*second^-1
pEX_malttr_e = 1 10^-3 mole 3600*second^-1; pEX_man_e = 1 10^-3 mole 3600*second^-1; pEX_meoh_e = 1 10^-3 mole 3600*second^-1; pEX_mepi_e = 1 10^-3 mole 3600*second^-1; pEX_mercplaccys_e = 1 10^-3 mole 3600*second^-1; pEX_met__L_e = 1 10^-3 mole 3600*second^-1; pEX_mthgxl_e = 1 10^-3 mole 3600*second^-1; pEX_n2m2nmasn_e = 1 10^-3 mole 3600*second^-1; pEX_na1_e = 1 10^-3 mole 3600*second^-1; pEX_nac_e = 1 10^-3 mole 3600*second^-1; pEX_nad_e = 1 10^-3 mole 3600*second^-1; pEX_nadp_e = 1 10^-3 mole 3600*second^-1
pEX_ncam_e = 1 10^-3 mole 3600*second^-1; pEX_nh4_e = 1 10^-3 mole 3600*second^-1; pEX_nifedipine_e = 1 10^-3 mole 3600*second^-1; pEX_no_e = 1 10^-3 mole 3600*second^-1; pEX_npthl_e = 1 10^-3 mole 3600*second^-1; pEX_nrpphr_e = 1 10^-3 mole 3600*second^-1; pEX_nrpphrsf_e = 1 10^-3 mole 3600*second^-1; pEX_nrvnc_e = 1 10^-3 mole 3600*second^-1; pEX_o2_e = 1 10^-3 mole 3600*second^-1; pEX_o2s_e = 1 10^-3 mole 3600*second^-1; pEX_oagd3_hs_e = 1 10^-3 mole 3600*second^-1; pEX_oagt3_hs_e = 1 10^-3 mole 3600*second^-1
pEX_ocdca_e = 1 10^-3 mole 3600*second^-1; pEX_ocdcea_e = 1 10^-3 mole 3600*second^-1; pEX_octa_e = 1 10^-3 mole 3600*second^-1; pEX_oh1_e = 1 10^-3 mole 3600*second^-1; pEX_omeprazole_e = 1 10^-3 mole 3600*second^-1; pEX_onpthl_e = 1 10^-3 mole 3600*second^-1; pEX_orn_e = 1 10^-3 mole 3600*second^-1; pEX_oxa_e = 1 10^-3 mole 3600*second^-1; pEX_paf_hs_e = 1 10^-3 mole 3600*second^-1; pEX_pchol_hs_e = 1 10^-3 mole 3600*second^-1; pEX_pe_hs_e = 1 10^-3 mole 3600*second^-1; pEX_peplys_e = 1 10^-3 mole 3600*second^-1
pEX_perillyl_e = 1 10^-3 mole 3600*second^-1; pEX_pglyc_hs_e = 1 10^-3 mole 3600*second^-1; pEX_phe__L_e = 1 10^-3 mole 3600*second^-1; pEX_pheacgln_e = 1 10^-3 mole 3600*second^-1; pEX_pheme_e = 1 10^-3 mole 3600*second^-1; pEX_phllqne_e = 1 10^-3 mole 3600*second^-1; pEX_phyt_e = 1 10^-3 mole 3600*second^-1; pEX_pi_e = 1 10^-3 mole 3600*second^-1; pEX_pnto__R_e = 1 10^-3 mole 3600*second^-1; pEX_ppa_e = 1 10^-3 mole 3600*second^-1; pEX_pro__D_e = 1 10^-3 mole 3600*second^-1; pEX_pro__L_e = 1 10^-3 mole 3600*second^-1
pEX_prostgd2_e = 1 10^-3 mole 3600*second^-1; pEX_prostge1_e = 1 10^-3 mole 3600*second^-1; pEX_prostge2_e = 1 10^-3 mole 3600*second^-1; pEX_prostgf2_e = 1 10^-3 mole 3600*second^-1; pEX_ps_hs_e = 1 10^-3 mole 3600*second^-1; pEX_ptdca_e = 1 10^-3 mole 3600*second^-1; pEX_pydam_e = 1 10^-3 mole 3600*second^-1; pEX_pydx_e = 1 10^-3 mole 3600*second^-1; pEX_pydxn_e = 1 10^-3 mole 3600*second^-1; pEX_pyr_e = 1 10^-3 mole 3600*second^-1; pEX_rbt_e = 1 10^-3 mole 3600*second^-1; pEX_retfa_e = 1 10^-3 mole 3600*second^-1
pEX_retinol_9_cis_e = 1 10^-3 mole 3600*second^-1; pEX_retinol_e = 1 10^-3 mole 3600*second^-1; pEX_retinol_cis_11_e = 1 10^-3 mole 3600*second^-1; pEX_retn_e = 1 10^-3 mole 3600*second^-1; pEX_retnglc_e = 1 10^-3 mole 3600*second^-1; pEX_retpalm_e = 1 10^-3 mole 3600*second^-1; pEX_rib__D_e = 1 10^-3 mole 3600*second^-1; pEX_ribflv_e = 1 10^-3 mole 3600*second^-1; pEX_s2l2fn2m2masn_e = 1 10^-3 mole 3600*second^-1; pEX_s2l2n2m2masn_e = 1 10^-3 mole 3600*second^-1; pEX_sarcs_e = 1 10^-3 mole 3600*second^-1; pEX_sel_e = 1 10^-3 mole 3600*second^-1
pEX_ser__D_e = 1 10^-3 mole 3600*second^-1; pEX_ser__L_e = 1 10^-3 mole 3600*second^-1; pEX_sl__L_e = 1 10^-3 mole 3600*second^-1; pEX_so4_e = 1 10^-3 mole 3600*second^-1; pEX_spc_hs_e = 1 10^-3 mole 3600*second^-1; pEX_sph1p_e = 1 10^-3 mole 3600*second^-1; pEX_sphs1p_e = 1 10^-3 mole 3600*second^-1; pEX_srtn_e = 1 10^-3 mole 3600*second^-1; pEX_strch1_e = 1 10^-3 mole 3600*second^-1; pEX_strch2_e = 1 10^-3 mole 3600*second^-1; pEX_strdnc_e = 1 10^-3 mole 3600*second^-1; pEX_succ_e = 1 10^-3 mole 3600*second^-1
pEX_sucr_e = 1 10^-3 mole 3600*second^-1; pEX_tag_hs_e = 1 10^-3 mole 3600*second^-1; pEX_tag__D_e = 1 10^-3 mole 3600*second^-1; pEX_taur_e = 1 10^-3 mole 3600*second^-1; pEX_taxol_e = 1 10^-3 mole 3600*second^-1; pEX_tchola_e = 1 10^-3 mole 3600*second^-1; pEX_tcynt_e = 1 10^-3 mole 3600*second^-1; pEX_tdchola_e = 1 10^-3 mole 3600*second^-1; pEX_tethex3_e = 1 10^-3 mole 3600*second^-1; pEX_tetpent3_e = 1 10^-3 mole 3600*second^-1; pEX_tetpent6_e = 1 10^-3 mole 3600*second^-1; pEX_tettet6_e = 1 10^-3 mole 3600*second^-1
pEX_thf_e = 1 10^-3 mole 3600*second^-1; pEX_thm_e = 1 10^-3 mole 3600*second^-1; pEX_thmmp_e = 1 10^-3 mole 3600*second^-1; pEX_thmtp_e = 1 10^-3 mole 3600*second^-1; pEX_thr__L_e = 1 10^-3 mole 3600*second^-1; pEX_thym_e = 1 10^-3 mole 3600*second^-1; pEX_thymd_e = 1 10^-3 mole 3600*second^-1; pEX_thyox__L_e = 1 10^-3 mole 3600*second^-1; pEX_tmndnc_e = 1 10^-3 mole 3600*second^-1; pEX_tolbutamide_e = 1 10^-3 mole 3600*second^-1; pEX_tre_e = 1 10^-3 mole 3600*second^-1; pEX_triodthy_e = 1 10^-3 mole 3600*second^-1
pEX_triodthysuf_e = 1 10^-3 mole 3600*second^-1; pEX_trp__L_e = 1 10^-3 mole 3600*second^-1; pEX_tststeroneglc_e = 1 10^-3 mole 3600*second^-1; pEX_tststerones_e = 1 10^-3 mole 3600*second^-1; pEX_tsul_e = 1 10^-3 mole 3600*second^-1; pEX_ttdca_e = 1 10^-3 mole 3600*second^-1; pEX_txa2_e = 1 10^-3 mole 3600*second^-1; pEX_tymsf_e = 1 10^-3 mole 3600*second^-1; pEX_tyr__L_e = 1 10^-3 mole 3600*second^-1; pEX_udp_e = 1 10^-3 mole 3600*second^-1; pEX_ump_e = 1 10^-3 mole 3600*second^-1; pEX_ura_e = 1 10^-3 mole 3600*second^-1
pEX_urate_e = 1 10^-3 mole 3600*second^-1; pEX_urea_e = 1 10^-3 mole 3600*second^-1; pEX_uri_e = 1 10^-3 mole 3600*second^-1; pEX_utp_e = 1 10^-3 mole 3600*second^-1; pEX_vacc_e = 1 10^-3 mole 3600*second^-1; pEX_val__L_e = 1 10^-3 mole 3600*second^-1; pEX_vitd2_e = 1 10^-3 mole 3600*second^-1; pEX_vitd3_e = 1 10^-3 mole 3600*second^-1; pEX_whddca_e = 1 10^-3 mole 3600*second^-1; pEX_whhdca_e = 1 10^-3 mole 3600*second^-1; pEX_whtststerone_e = 1 10^-3 mole 3600*second^-1; pEX_whttdca_e = 1 10^-3 mole 3600*second^-1
pEX_xolest2_hs_e = 1 10^-3 mole 3600*second^-1; pEX_xolest_hs_e = 1 10^-3 mole 3600*second^-1; pEX_xoltri24_e = 1 10^-3 mole 3600*second^-1; pEX_xoltri25_e = 1 10^-3 mole 3600*second^-1; pEX_xoltri27_e = 1 10^-3 mole 3600*second^-1; pEX_xyl__D_e = 1 10^-3 mole 3600*second^-1; pEX_xylt_e = 1 10^-3 mole 3600*second^-1; pEX_gtocophe_e = 1 10^-3 mole 3600*second^-1